Organism: Homo sapiens

Ligands in cell-cell communication lists:
1. IL16 (Pro-interleukin-16): listed by Qiao 2014

Receptor: EFEMP2
Protein name: EGF-containing fibulin-like extracellular matrix protein 2